Curated chemical-gene interactions, Comparative Toxicogenomics Database
Organism: Oryctolagus cuniculus

The compound results in decreased activity of protein:
- CAPN2 (PMID 11071371)

Compound: Ketorolac (MeSH D020910)
